cyclonite
Colinus virginianus, Comparative Toxicogenomics Database, MeSH C009160

Cyclonite results in decreased expression of mRNA:
- APP, ATP5PF, CD81, CDKN1B, COPG2, EIF4G2, GPM6A, NMRK2, SLC35F1, SSC4D, VSNL1 (PMID 19417177)

Cyclonite results in increased expression of mRNA:
- ATP1B1, CFAP20, COPS9, EVL, GFAP, GOT1, PGAM1, RPL10A, RPL31, RPL37A, SNAP25 (PMID 19417177)

Cyclonite affects the expression of mRNA:
- CALM2, CHN1, EEF1A1, OAZ1 (PMID 19417177)
